A compound

Properties:
Formula: C21H29NO2
Exact mass: 327.2198
Mol weight: 327.46

This compound is Butorphanol.
KEGG compound C06863

Comment:
Same as: D03197

Cross-references:
CAS: 42408-82-2
PubChem: 9081
ChEBI: 3242
J-GLOBAL: J16.487I
